Ortholog: branched-chain-2-oxoacid decarboxylase
KEGG ortholog K27601
Symbol: kdcA
EC: 4.1.1.72

Functional classification:
- KEGG Orthology (KO) > Not Included in Pathway or Brite > Unclassified: metabolism > Enzymes with EC numbers
- Enzymes > 4. Lyases > 4.1  Carbon-carbon lyases > 4.1.1  Carboxy-lyases > 4.1.1.72  branched-chain-2-oxoacid decarboxylase

Cross-references:
- COG: COG3961
- GO: 0047433

References:
- Smit BA et al. Identification, cloning, and characterization of a Lactococcus lactis branched-chain alpha-keto acid decarboxylase involved in flavor formation. Appl Environ Microbiol 71:303-11 (2005) PMID:15640202
